Reaction: nitric oxide (MNXM1107902) + EG11212-MONOMER (MNXM511682) = CPLX0-7751 (MNXM507163)
Not balanced or not checked.
Compounds:
- nitric oxide (MNXM1107902; chebi:16480), NO, charge 0, SMILES [N]=O
- EG11212-MONOMER (MNXM511682; seedM:cpd29227)
- CPLX0-7751 (MNXM507163; seedM:cpd29154)

The same reaction in each source database:
- ModelSEED: NO + EG11212-MONOMER = CPLX0-7751

Names: RXN0-5487.c

Source identifiers: ModelSEED rxn28729
MetaNetX MNXR178470
